INPP4B (Inositol polyphosphate 4-phosphatase type II, O15327), Homo sapiens
============================================================

Lipid metabolism enzyme curated in SwissLipids (SLP:000000898). Curated reactions: 2.

1. 1,2-diacyl-sn-glycero-3-phospho-1D-myo-inositol-3,4-bisphosphate + H2O => phosphate + 1,2-diacyl-sn-glycero-3-phospho-1D-myo-inositol-3-phosphate (RHEA:17194)
2. 1D-myo-inositol 1,3,4-trisphosphate + H2O => 1D-myo-inositol 1,3-biphosphate + phosphate (RHEA:43393)